Cofactor balancing pathway
Reconstruction and analysis of a genome-scale metabolic model for Scheffersomyces stipitis. Balaji Balagurunathan, et al. Microb Cell Fact. 2012;11:27-27. PMC3310799, F7

Cofactor balancing pathway. Enzymatic reactions which were reported to convert NADH to NADPH in S. stipitis. GDH2--NAD-dependent Glutamate dehydrogenase, GAD2--Glutamate decarboxylase, UGA1--4-aminobutyrate aminotransferase (UGA1.1 or UGA1.2) and UGA2--Succinate semialdehyde dehydrogenase (UGA2 or UGA2.2).
